MRPS17 (mitochondrial ribosomal protein S17)
Signalling relations curated in SPIKE. Organism: Homo sapiens.

- Interacts with: PINX1 (IP) [PMID 17353931]